References for The Peroxisomal Protein Importer (PPI) Family (TC 3.A.20)

Agarraberes, F.A. and J.F. Dice. (2001). Protein translocation across membranes. Biochim. Biophys. Acta 1513: 1-24.
Barros-Barbosa, A., M.J. Ferreira, T.A. Rodrigues, A.G. Pedrosa, C.P. Grou, M.P. Pinto, M. Fransen, T. Francisco, and J.E. Azevedo. (2018). Membrane topologies of PEX13 and PEX14 provide new insights on the mechanism of protein import into peroxisomes. FEBS J. [Epub: Ahead of Print]
Blum, D., M. Reuter, W. Schliebs, J. Tomaschewski, R. Erdmann, and R. Wagner. (2023). Membrane binding and pore forming insertion of PEX5 into horizontal lipid bilayer. Biol Chem 404: 157-167.
Bolte, K., N. Gruenheit, G. Felsner, M.S. Sommer, U.G. Maier, and F. Hempel. (2011). Making new out of old: recycling and modification of an ancient protein translocation system during eukaryotic evolution. Mechanistic comparison and phylogenetic analysis of ERAD, SELMA and the peroxisomal importomer. Bioessays 33: 368-376.
Chen, W.W., T.A. Rodrigues, D. Wendscheck, A.G. Pedrosa, C. Yang, T. Francisco, T. Möcklinghoff, A. Zografakis, B. Nunes-Silva, R.E. Avraham, A.R. Silva, M.J. Ferreira, H. Das, J. Koster, S. Neuwirth, J. Bender, S. Oeljeklaus, V. Sondhi, C. Gatsogiannis, M. Schuldiner, E. Zalckvar, K. Hofmann, H.R. Waterham, R.J. DeBerardinis, J.E. Azevedo, and B. Warscheid. (2025). PEX39 facilitates the peroxisomal import of PTS2-containing proteins. Nat. Cell Biol. 27: 1256-1271.
Cichocki, B.A., K. Krumpe, D.G. Vitali, and D. Rapaport. (2018). Pex19 is involved in importing dually targeted tail-anchored proteins to both mitochondria and peroxisomes. Traffic 19: 770-785.
Dawidowski, M., L. Emmanouilidis, V.C. Kalel, K. Tripsianes, K. Schorpp, K. Hadian, M. Kaiser, P. Mäser, M. Kolonko, S. Tanghe, A. Rodriguez, W. Schliebs, R. Erdmann, M. Sattler, and G.M. Popowicz. (2017). Inhibitors of PEX14 disrupt protein import into glycosomes and kill Trypanosoma parasites. Science 355: 1416-1420.
Feng, P., X. Wu, S.K. Erramilli, J.A. Paulo, P. Knejski, S.P. Gygi, A.A. Kossiakoff, and T.A. Rapoport. (2022). A peroxisomal ubiquitin ligase complex forms a retrotranslocation channel. Nature 607: 374-380.
Fujiki, Y., N. Miyata, N. Matsumoto, and S. Tamura. (2008). Dynamic and functional assembly of the AAA peroxins, Pex1p and Pex6p, and their membrane receptor Pex26p involved in shuttling of the PTS1 receptor Pex5p in peroxisome biogenesis. Biochem. Soc. Trans. 36: 109-113.
Girzalsky W., Saffian D. and Erdmann R. (2010). Peroxisomal protein translocation. Biochim Biophys Acta. 1803(6):724-31.
Guder, P., A.S. Lotz-Havla, M. Woidy, D.D. Reiß, M.K. Danecka, U.A. Schatz, M. Becker, R. Ensenauer, P. Pagel, L. Büttner, A.C. Muntau, and S.W. Gersting. (2018). Isoform-specific domain organization determines conformation and function of the peroxisomal biogenesis factor PEX26. Biochim. Biophys. Acta. Mol. Cell Res. [Epub: Ahead of Print]
Itoh, R. and Y. Fujiki. (2006). Functional domains and dynamic assembly of the peroxin Pex14p, the entry site of matrix proteins. J. Biol. Chem. 281: 10196-10205.
Joshi, A.S., B. Nebenfuehr, V. Choudhary, P. Satpute-Krishnan, T.P. Levine, A. Golden, and W.A. Prinz. (2018). Lipid droplet and peroxisome biogenesis occur at the same ER subdomains. Nat Commun 9: 2940.
Kerssen, D., E, Hambruch, W. Klaas, H.W. Platta, B. de Kruijff, R. Erdmann, W.H. Kunau, and W. Schliebs. (2006). Membrane association of the cycling peroxisome import receptor Pex5p. J. Biol. Chem. 281: 27003-27015.
Kiel, J.A., M. Veenhuis, and I.J. van der Klei. (2006). PEX genes in fungal genomes: common, rare or redundant. Traffic 7: 1291-1303.
Krishna, C.K., N. Schmidt, B.G. Tippler, W. Schliebs, M. Jung, K.F. Winklhofer, R. Erdmann, and V.C. Kalel. (2023). Molecular basis of the glycosomal targeting of PEX11 and its mislocalization to mitochondrion in trypanosomes. Front Cell Dev Biol 11: 1213761.
Ma, C., G. Agrawal, and S. Subramani. (2011). Peroxisome assembly: matrix and membrane protein biogenesis. J. Cell Biol. 193: 7-16.
Mayerhofer, P.U. (2016). Targeting and insertion of peroxisomal membrane proteins: ER trafficking versus direct delivery to peroxisomes. Biochim. Biophys. Acta. 1863: 870-880.
Meinecke, M., C. Cizmowski, W. Schliebs, V. Krüger, S. Beck, R. Wagner, and R. Erdmann. (2010). The peroxisomal importomer constitutes a large and highly dynamic pore. Nat. Cell Biol. 12: 273-277.
Miyata, N., K. Hosoi, S. Mukai, and Y. Fujiki. (2009). In vitro import of peroxisome-targeting signal type 2 (PTS2) receptor Pex7p into peroxisomes. Biochim. Biophys. Acta. 1793: 860-870.
Mullen, R.T. and R.N. Trelease. (2000). The sorting signals for peroxisomal membrane-bound ascorbate peroxidase are within its C-terminal tail. J. Biol. Chem. 275: 16337-16344.
Mullen, R.T., C.R. Flynn, and R.N. Trelease. (2001). How are peroxisomes formed? The role of the endoplasmic reticulum and peroxins. Trends Plant Sci. 6: 256-261.
Neuspiel, M., A.C. Schauss, E. Braschi, R. Zunino, P. Rippstein, R.A. Rachubinski, M.A. Andrade-Navarro, and H.M. McBride. (2008). Cargo-selected transport from the mitochondria to peroxisomes is mediated by vesicular carriers. Curr. Biol. 18: 102-108.
Oliveira, M.E., A.M. Gouveia, R.A. Pinto, C. Sá-Miranda, and J.E. Azevedo. (2003). The energetics of Pex5p-mediated peroxisomal protein import. J. Biol. Chem. 278: 39483-39488.
Platta, H.W., S. Grunau, K. Rosenkranz, W. Girzalsky, and R. Erdmann. (2005). Functional role of the AAA peroxins in dislocation of the cycling PTS1 receptor back to the cytosol. Nat Cell Biol. 7: 817-822.
Purdue, P.E. and P.B. Lazarow. (1994). Peroxisomal biogenesis: multiple pathways of protein import. J. Biol. Chem. 269: 30065-30068.
Ravindran, R., I.O.L. Bacellar, X. Castellanos-Girouard, H.M. Wahba, Z. Zhang, J.G. Omichinski, L. Kisley, and S.W. Michnick. (2023). Peroxisome biogenesis initiated by protein phase separation. Nature 617: 608-615.
Rucktäschel, R., W. Girzalsky, and R. Erdmann. (2011). Protein import machineries of peroxisomes. Biochim. Biophys. Acta. 1808: 892-900.
Saveria, T., A. Halbach, R. Erdmann, R. Volkmer-Engert, C. Landgraf, H. Rottensteiner, and M. Parsons. (2007). Conservation of PEX19-binding motifs required for protein targeting to mammalian peroxisomal and trypanosome glycosomal membranes. Eukaryot. Cell. 6: 1439-1449.
Schumann, U. and S. Subramani. (2008). Special delivery from mitochondria to peroxisomes. Trends Cell Biol. 18: 253-256.
Shakya, A.K. and J.V. Pratap. (2020). The coiled-coil domain of glycosomal membrane-associated Leishmania donovani PEX14: cloning, overexpression, purification and preliminary crystallographic analysis. Acta Crystallogr F Struct Biol Commun 76: 464-468.
Smith, M.D. and D.J. Schnell. (2001). Peroxisomal protein import: the paradigm shifts. Cell 105: 293-296.
Sparkes, I.A. and A. Baker. (2002). Peroxisome biogenesis and protein import in plants, animals and yeasts: enigma and variations? Mol. Mem. Biol. 19: 171-185.
Subramani, S. (1998). Components involved in peroxisome import, biogenesis, proliferation, turnover and movement. Physiol. Rev. 78: 171-188.
Subramani, S., A. Koller, and W.B. Snyder. (2000). Import of peroxisomal matrix and membrane proteins. Annu. Rev. Biochem. 69: 399-418.
Wolf, J., W. Schliebs, and R. Erdmann. (2010). Peroxisomes as dynamic organelles: peroxisomal matrix protein import. FEBS J. 277: 3268-3278.
Yamamoto, Y. and T. Sakisaka. (2018). The peroxisome biogenesis factors posttranslationally target reticulon homology domain-containing proteins to the endoplasmic reticulum membrane. Sci Rep 8: 2322.